A KEGG ortholog group

Pathways
  Bacterial secretion system (map03070)

Functional classification
  KEGG Orthology (KO) > Brite Hierarchies > Protein families: signaling and cellular processes > Secretion system
  Secretion system > Type IV secretion system > Conjugal DNA-protein transfer (VirB/D) protein

The ortholog described above: type IV secretion system protein VirB10
KEGG ortholog K03195
Symbol: virB10, lvhB10

Cross-references
  COG: COG2948
  TC: 3.A.7

References
  Shirasu K et al. Characterization of the virB operon of an Agrobacterium tumefaciens Ti plasmid: nucleotide sequence and protein analysis. Mol Microbiol 4:1153-63 (1990) PMID:2233252
